A proposed metabolic pathway connecting primary and specialized metabolism in intact A
Coordination of Glucosinolate Biosynthesis and Turnover Under Different Nutrient Conditions. Verena Jeschke, et al. Front Plant Sci. 2019;10:1560. PMC6909823, F1

A proposed metabolic pathway connecting primary and specialized metabolism in intact A. thaliana Col-0 seedlings. In planta turnover of glucosinolates may proceed via hydrolytic cleavage of the glucose (Glc) moiety by a ß-glucosidase to form an aglucone, which is either metabolized to the corresponding nitrile in dependency of nitrile-specifier proteins (NSPs) or rearranged to the isothiocyanate. Nitriles can be further metabolized by nitrilases (NIT) to carboxylic acids, while isothiocyanates can be conjugated to glutathione (GSH) and metabolized to the corresponding amine and raphanusamic acid. Further downstream metabolization of those metabolites is not yet elucidated (dotted arrows).
